Caption: Toll signaling is antiviral in some instances such as Nora virus, flock house virus, and cricket paralysis virus infections. The mechanism for detecting viral infection is unclear, but spatzle is likely cleaved to engage Toll receptor signaling. Although the Toll signaling pathway has been studied in the context of embryonic development and bacterial and fungal infections, published work has only begun to probe the roles of downstream mediators during viral infection. How Toll signaling promotes an antiviral response is unclear.
Paper: The Fly Way of Antiviral Resistance and Disease Tolerance. Jonathan Chow, et al. Adv Immunol. 2018;140:59-93. PMC6698369, F3
Pathway figure: Toll signaling is antiviral in some instances such as Nora virus, flock house virus, and cricket paralysis virus infections
